Regulated entity: CUX1
Type: protein
Organism: Homo sapiens
Identifier: P39880
Protein name: Homeobox protein cut-like 1

Curated causal relations that act on it:
CDK1 (Cyclin-dependent kinase 1) down-regulates CUX1 by phosphorylation at Ser1270 (YQQKPYPsPKTIEDL), Ser1237 (TEYSQGAsPQPQHQL).
  Evidence (PMID 11584018; Homo sapiens): Phosphorylation of serines 1237 and 1270 caused inhibition of dna binding in vitro. In cotransfection studies, cyclin a-cdk1 inhibited cdp/cux stable dna binding and prevented repression of the p21(waf1) reporter.